Metabolic pathways and their possible therapeutic approach in graft vs
Metabolic Reprogramming—A New Era How to Prevent and Treat Graft Versus Host Disease After Allogeneic Hematopoietic Stem Cell Transplantation Has Begun. Reena Kumari, et al. Front Pharmacol. 2020;11:588449. PMC7748087, F5

Metabolic pathways and their possible therapeutic approach in graft vs. host disease (GVHD). Energy or ATP generation in cells involve fundamental cellular processes glycolysis and OXPHOS. Glycolysis interconnects with Kreb’s cycle and the PPP, which is necessary for fundamental metabolic process, and NADPH regeneration. Metabolic changes in a pathway may consequently affects others as they are all interconnected.
